fasciclin 1
KEGG ortholog K19897
Symbol: FAS1

Functional classification:
* KEGG Orthology (KO) > Brite Hierarchies > Protein families: signaling and cellular processes > Glycosylphosphatidylinositol (GPI)-anchored proteins
* KEGG Orthology (KO) > Brite Hierarchies > Protein families: signaling and cellular processes > Domain-containing proteins not elsewhere classified
* Glycosylphosphatidylinositol (GPI)-anchored proteins > Others
* Domain-containing proteins not elsewhere classified > Other domain-containing proteins > Fasciclin domain-containing proteins

Genes in model organisms:
* Drosophila melanogaster (fruit fly): Fas1
* Caenorhabditis elegans (nematode): F26E4.7

References:
* Hortsch M and Goodman CS. Drosophila fasciclin I, a neural cell adhesion molecule, has a phosphatidylinositol lipid membrane anchor that is developmentally regulated. J Biol Chem 265:15104-9 (1990) PMID:2394715
